Prostaglandin F2-alpha receptor (gene PTGFR, UniProt P43088, HMDBP01950, locus 1p31.1); also called PGF receptor, PGF2-alpha receptor, Prostanoid FP receptor

Organism: Homo sapiens
Location: Cell membrane; Multi-pass membrane protein
General function: Involved in G-protein coupled receptor protein signaling pathway
Specific function: Receptor for prostaglandin F2-alpha (PGF2-alpha). The activity of this receptor is mediated by G proteins which activate a phosphatidylinositol-calcium second messenger system. Initiates luteolysis in the corpus luteum
Domains: 7tm_1 (PF00001)

Associated metabolites:
Calcium; Travoprost (PMID 16249494, 16505027, 18452763, 19697832, 19929706, 9038626, 19038618, 18983226, 11752352); Latanoprost (PMID 16249494, 14646172, 15037111, 9733584, 12204699, 11752352); Bimatoprost (PMID 11740958, 12222762, 14733708, 18452763, 689791, 19697832, 17724194, 11752352); Tafluprost free acid (PMID 21858491)

Gene Ontology:
Component: membrane part; intrinsic to membrane; integral to membrane; cell part
Function: icosanoid receptor activity; prostanoid receptor activity; prostaglandin receptor activity; prostaglandin f receptor activity; g-protein coupled receptor activity; molecular transducer activity; signal transducer activity; receptor activity; transmembrane receptor activity
Process: signaling; signaling pathway; cell surface receptor linked signaling pathway; g-protein coupled receptor protein signaling pathway

References:
PMID 14702039, PMID 15489334, PMID 16710414, PMID 8300593, PMID 9341156